Organism: Homo sapiens
Assembly: Heterotrimer

Components:
- TNNI3 (Troponin I, cardiac muscle, UniProt P19429), 1 copy
- TNNT2 (Troponin T, cardiac muscle, UniProt P45379), 1 copy
- TNNC1 (Troponin C, slow skeletal and cardiac muscles, UniProt P63316), 1 copy

Ligands: Calcium ions (Ca+2) (CHEBI:29108); muscle thin filament tropomyosin (GO:0005862); actin filament (GO:0005884)
Disease: Familial isolated dilated cardiomyopathy [EFO:0700036]: a heart muscle disease characterized by ventricular dilatation and impaired systolic function. Patients with DCM suffer from heart failure, arrhythmia, and are at risk of premature death. Caused by genetic mutations genes that encode for cytoskeletal and sarcomeric proteins in the cardiac myocyte.; Hypertrophic cardiomyopathy [EFO:0000538]: a form of cardiac muscle disease, characterized by left and/or right ventricular hypertrophy, frequent asymmetrical involvement of the heart septum and normal or reduced left ventricular volume. Risk factors include hypertension, aortic stenosis, and gene mutations. The symptoms include dyspnea, syncope, collapse, palpitations, and chest pain. They can be readily provoked by exercise.
PDB structures: 1j1d, 1j1e, 8fmn, 8fmt, 4y99, 8fmp, 8fmq, 8fmr, 8fmm, 8fms, 8fmo
ChEMBL targets: CHEMBL2095202
hu.MAP: huMAP3_03178.1
Evidence: physical interaction evidence used in manual assertion (ECO:0000353); intact:EBI-9980802
References: PMID 12665242, PMID 15201162, PMID 12840750

Complex: Cardiac Troponin complex
Complex Portal accession: CPX-3280
Also called: cTn; cTnC:cTnI:cTnT

Regulates contraction-relaxation cycles in response to changes in intracellular calcium. Together with tropomyosin, cTn is generally located along polymerised actin, which forms the backbone of the cardiomyocyte thin filament. At resting levels of intracellular calcium, the cTn complex keeps tropomyosin in a position that prevents force-producing interactions between myosin heads and actin. When the muscle cell is stimulated to contract by an action potential, calcium channels open in the sarcoplasmic membrane and release calcium into the sarcoplasm. Some of this calcium binds to specific sites in the N-domain of TnC, triggering a series of protein structural changes and tropomyosin is rolled away from myosin-binding sites on actin, allowing myosin to attach to the thin filament and produce force and/or shorten the sarcomere of the cardiomyocyte.

Properties: The cardiac Troponin complex is composed of three interconnected subunits: cTnC, the Ca+2-binding subunit, cTnI, which inhibits the ATPase activity of the actomyosin complex, and cTnT, the tropomyosin-binding subunit. The complex is composed of two domains, a cTnT1 extension and a core domain formed by the rest of the Troponin. The core domain is dominated by alpha helices and it is further divided into two structurally distinct domains, the regulatory head (consisting of cTnC residues 3-84 and TnI residues 150-159) and the IT arm, consisting of cTnC residues 93-161, cTnI residues 42-136 and cTnT residues 203-271.

Gene Ontology: tropomyosin binding (GO:0005523); calcium ion binding (GO:0005509); sarcomere (GO:0030017); cardiac muscle contraction (GO:0060048); negative regulation of ATPase activity (GO:0032780); muscle filament sliding (GO:0030049); cardiac Troponin complex (GO:1990584)